PDHX (Homo sapiens): relations recorded in Recon X
Pathway Commons derived these pairs by rule from the database's reactions. Any PMIDs belong to those reactions, and may not test the pair.

PDHX catalyses a step that follows the step catalysed by ABAT [PMID 1542694, 7721088, 10407778, 15304357]; ACAA2 [PMID 1542694, 3174635, 4721607, 7649996, 7775433, 7923814 and 14 more]; ACAT1 [PMID 676035, 1542694, 3174635, 9045657, 12372595, 16049940 and 3 more]; ACO1 [PMID 1542694, 8087205]; ACO2 [PMID 1542694, 8087205]; ACOT2 [PMID 1542694, 3174635, 9045657, 9153233, 10092594, 10578051 and 15 more]; ACOT7 [PMID 1542694, 9153233, 10092594, 10578051, 10817395, 10944470 and 7 more]; ACSL1 [PMID 1542694, 9784915, 10479480, 10675551, 11707336, 12372595 and 1 more]; ACSL3 [PMID 1542694, 9784915, 10479480, 10675551, 11707336, 12372595 and 1 more]; ACSL4 [PMID 1542694, 9784915, 10479480, 10675551, 11707336, 12372595 and 1 more]; ACSL5 [PMID 1542694, 9784915, 10479480, 10675551, 11707336, 12372595 and 1 more]; ADH1A [PMID 1542694, 12372595, 16436377]; ADH1B [PMID 1542694, 12372595, 16436377]; ADH1C [PMID 1542694, 12372595, 16436377]; ADH4 [PMID 1542694, 12372595, 16436377]; ADH5 [PMID 1542694, 12372595, 16436377]; ADH6 [PMID 1542694, 12372595, 16436377]; ADH7 [PMID 1542694, 12372595, 16436377]; AGXT2 [PMID 2158891, 9038835, 9783918, 12372595, 12651851, 15240345 and 3 more]; ALAS1 [PMID 1542694, 1939222, 2263504, 3174635, 9045657, 12372595 and 3 more]; ALAS2 [PMID 1542694, 1939222, 2263504, 3174635, 9045657, 12372595 and 3 more]; ALDH4A1 [PMID 454616, 1542694, 2088925, 12372595, 15663181, 16436377]; BCAT2 [PMID 1542694, 6933702, 9165094]; BCKDHB [PMID 1542694, 2699399, 9665099, 12372595, 16436377]; CPT2 [PMID 1542694, 12372595, 16436377].
PDHX catalyses a step that follows the step catalysed by CRAT [PMID 1542694, 3759988, 11257506, 12372595, 16436377]; CS [PMID 1542694, 3174635, 6824331, 9045657, 9792662, 9809442 and 8 more]; ECHS1 [PMID 1542694, 8188708, 11580916, 12372595, 16436377]; ENPP1 [PMID 1121274, 1542694, 1679347, 3194209, 6378901, 8241273 and 2 more]; ENTPD1 [PMID 1542694, 7592562, 11923312, 11994049, 12372595, 13163064 and 2 more]; ENTPD3 [PMID 1542694, 7592562, 11923312, 11994049, 12372595, 13163064 and 2 more]; ENTPD8 [PMID 1542694, 7592562, 11923312, 11994049, 12372595, 13163064 and 2 more]; ETNPPL [PMID 9038835, 9783918, 12372595, 15240345, 16436377]; FASN [PMID 1542694, 4424886, 4441366, 5099217, 8329439, 10585886 and 3 more]; GCAT [PMID 1542694, 2263504, 10712613, 12372595, 16436377]; GLUD2 [PMID 1542694, 3368458, 12324473]; GLYAT [PMID 657530, 931988, 1542694, 3174635, 3705620, 3707752 and 8 more]; GOT2 [PMID 754189, 1542694, 1973834, 3346220, 6930651, 15189131]; HADHB [PMID 1542694, 3174635, 7649996, 7775433, 7923814, 9045657 and 13 more]; HMGCS2 [PMID 1542694, 3174635, 7893153, 9045657, 11479731, 12372595 and 2 more]; IDH1 [PMID 1542694, 9866202, 16489927]; IDH2 [PMID 1542694, 8187868, 9866202, 12234803, 16489927]; IDH3A [PMID 1542694, 10601238, 14555658]; IDH3B [PMID 1542694, 10601238, 14555658]; IDH3G [PMID 1542694, 10601238, 14555658]; LDHA [PMID 9927705, 12372595, 15987839, 16436377]; MAN1C1 [PMID 319948, 894284, 1542694, 3003502, 4436326, 5114531]; MCAT [PMID 1542694, 3174635, 9045657, 12372595, 12882974, 16049940 and 1 more]; MCCC1 [PMID 1542694, 7059658, 12372595, 16436377]; MCCC2 [PMID 1542694, 7059658, 12372595, 16436377].
PDHX catalyses a step that follows the step catalysed by ME1 [PMID 1993674, 12372595, 16436377]; ME2 [PMID 1993674, 7757881, 12121650, 12372595, 12651851, 12962632 and 6 more]; ME3 [PMID 1993674, 7818469, 12372595, 12651851, 14596586, 16436377 and 5 more]; NAGS [PMID 1542694, 3174635, 7126172, 8898873, 9045657, 12372595 and 5 more]; OAT [PMID 1542694, 9514741]; PANK1 [PMID 1121274, 1542694, 1679347, 3194209, 6378901, 8241273 and 2 more]; PANK2 [PMID 1121274, 1542694, 1679347, 3194209, 6378901, 8241273 and 2 more]; PANK3 [PMID 1121274, 1542694, 1679347, 3194209, 6378901, 8241273 and 2 more]; PANK4 [PMID 1121274, 1542694, 1679347, 3194209, 6378901, 8241273 and 2 more]; SCD [PMID 1542694, 8076640, 9620315, 12372595, 16436377]; SCD5 [PMID 1542694, 8076640, 9620315, 12372595, 16436377]; SCP2 [PMID 1542694, 10706581, 12372595, 16436377]; SDS [PMID 34392, 1542694, 6151837, 7696329, 11322891, 12545200 and 1 more]; SLC25A11 [PMID 1542694, 14598172]; SLC25A16 [PMID 1542694, 3174635, 9045657, 11158296, 12372595, 14598172 and 4 more]; SLC25A21 [PMID 1542694, 11083877]; SPR [PMID 1542694, 1735445, 1988962, 2355017, 6361812, 7892212 and 2 more]; SUCLA2 [PMID 1542694, 3174635, 9045657, 9765290, 9765291, 10727444 and 8 more]; SUCLG1 [PMID 1542694, 3174635, 9045657, 9765290, 9765291, 10727444 and 9 more]; SUCLG2 [PMID 1542694, 3174635, 9045657, 9765290, 9765291, 10727444 and 8 more]; TAT [PMID 1542694, 1973834]; TUBA8 [PMID 1542694, 8188708, 11580916, 12372595, 16436377].
PDHX catalyses a step that precedes the step catalysed by ACAA2 [PMID 3174635, 4721607, 7649996, 7775433, 7923814, 8241273 and 13 more]; ACACB [PMID 10677481, 12372595, 16436377]; ACAT1 [PMID 676035, 3174635, 9045657, 12372595, 16049940, 16436377 and 2 more]; ADH1A [PMID 12372595, 16436377]; ADH1B [PMID 12372595, 16436377]; ADH1C [PMID 12372595, 16436377]; ADH4 [PMID 12372595, 16436377]; ADH5 [PMID 12372595, 16436377]; ADH6 [PMID 12372595, 16436377]; ADH7 [PMID 12372595, 16436377]; ALAS1 [PMID 1542694, 2263504]; ALAS2 [PMID 1542694, 2263504]; CRAT [PMID 3759988, 12372595, 16436377]; CS [PMID 3174635, 6824331, 9045657, 9792662, 9809442, 9933076 and 7 more]; DBI [PMID 8001684, 11859412, 16908521, 20511713]; ENPP1 [PMID 1121274, 1679347, 3194209, 6378901, 8241273, 12372595 and 1 more]; ENTPD1 [PMID 1542694, 3081514, 7592562]; ENTPD3 [PMID 1542694, 3081514, 7592562]; ENTPD8 [PMID 1542694, 3081514, 7592562]; GCAT [PMID 1542694, 2263504, 10712613, 12372595, 16436377]; GCDH; HADHB [PMID 7649996, 7775433, 7923814, 9469587, 9568246, 9819701 and 8 more]; HMGCS2 [PMID 3174635, 7893153, 9045657, 11479731, 12372595, 16049940 and 1 more]; MMUT [PMID 1542694, 8990001]; NAGS [PMID 3174635, 7126172, 8898873, 9045657, 12372595, 12459178 and 4 more].
PDHX catalyses a step that precedes the step catalysed by OXCT1 [PMID 1542694, 10964512, 11756565]; OXCT2 [PMID 1542694, 10964512, 11756565]; PANK1 [PMID 1121274, 1679347, 3194209, 6378901, 8241273, 12372595 and 1 more]; PANK2 [PMID 1121274, 1679347, 3194209, 6378901, 8241273, 12372595 and 1 more]; PANK3 [PMID 1121274, 1679347, 3194209, 6378901, 8241273, 12372595 and 1 more]; PANK4 [PMID 1121274, 1679347, 3194209, 6378901, 8241273, 12372595 and 1 more]; SCD [PMID 1542694, 8076640, 9620315]; SCD5 [PMID 1542694, 8076640, 9620315]; SDS [PMID 34392, 6151837, 7696329, 11322891, 12372595, 12545200 and 2 more]; SUCLA2 [PMID 1542694, 9765291]; SUCLG1 [PMID 1542694, 9765291]; SUCLG2 [PMID 1542694, 9765291].
PDHX controls consumption of 2-oxoadipate(2-); 2-oxoglutarate(2-) [PMID 1542694]; coenzyme A(4-) [PMID 1542694, 3174635, 9045657, 12372595, 16049940, 16436377]; pyruvate [PMID 12372595, 12651851, 16436377, 21908116].
PDHX controls production of acetyl-CoA(4-) [PMID 3174635, 9045657, 12372595, 16049940, 16436377]; glutaryl-CoA(5-); succinyl-CoA(5-) [PMID 1542694].
PDHX is in a complex with DLD [PMID 14681455, 16436377, 19081061, 19240034, 24534072, 29608861]; DLST; OGDH; PDHA1 [PMID 14681455, 19081061, 19240034, 24534072, 29608861]; PDHA2 [PMID 14681455, 16436377, 19081061, 19240034, 24534072, 29608861]; PDHB [PMID 14681455, 16436377, 19081061, 19240034, 24534072, 29608861].